A lipid-related gene of Homo sapiens (LIPID MAPS Proteome Database).

Summary: This gene encodes a member of a family of secreted proteins that function in angiogenesis. The encoded protein, which is expressed predominantly in the liver, is further processed into an N-terminal coiled-coil domain-containing chain and a C-terminal fibrinogen chain. The N-terminal chain is important for lipid metablism, while the C-terminal chain may be involved in angiogenesis. Mutations in this gene cause familial hypobetalipoproteinemia type 2. [provided by RefSeq, Feb 2013]
Disease: Hypobetalipoproteinemia, familial, 2 (FHBL2) [MIM
Similarity: Contains 1 fibrinogen C-terminal domain.
Subcellular Location: Secreted .
Subunit: Interacts with C19orf80/ANGPTL8.
Tissue Specificity: Expressed principally in liver. Weakly expressed in kidney.
GO function: enzyme inhibitor activity (ISS); growth factor activity (IDA); integrin binding (IPI); phospholipase inhibitor activity (IDA)
GO process: acylglycerol homeostasis (IDA); artery morphogenesis (ISS); cell-matrix adhesion (IPI); cholesterol homeostasis (IDA); cholesterol metabolic process (IDA); fatty acid metabolic process (IDA); glycerol metabolic process (IDA); integrin-mediated signaling pathway (NAS); lipid homeostasis (IDA); lipid storage (IDA); negative regulation of lipoprotein lipase activity (IDA); negative regulation of phospholipase activity (IDA); phospholipid catabolic process (IDA); phospholipid homeostasis (IDA); phospholipid metabolic process (IDA); positive regulation of angiogenesis (IDA); positive regulation of cell migration (IDA); positive regulation of lipid catabolic process (IDA); response to hormone (IEA); signal transduction (IDA); triglyceride homeostasis (ISS)
GO component: cell surface (IDA); extracellular space (IDA)
Domains: Fibrinogen, alpha/beta/gamma chain, C-terminal globular domain; Fibrinogen, alpha/beta/gamma chain, C-terminal globular, subdomain 1; Fibrinogen, alpha/beta/gamma chain, C-terminal globular, subdomain 2

This is ANGPTL3, angiopoietin-like 3 (Homo sapiens).